Category: KHDC1
Organism: Homo sapiens
Source: UniProt family, family

Members (5):
1. DPPA5, KHDC1, KHDC1L, KHDC3L, OOEP